# 3'-N-debenzoyltaxol N-benzoyltransferase
EC 2.3.1.321
Also called: DBTNBT; 3'-N-debenzoyl-2'-deoxytaxol N-benzoyltransferase

## Reactions in KEGG
* 3'-N-Debenzoyltaxol + Benzoyl-CoA <=> Paclitaxel + CoA (R08171)

## Pathways
* Diterpenoid biosynthesis (map00904)
* Metabolic pathways (map01100)
* Biosynthesis of secondary metabolites (map01110)

## Orthologs
* 3'-N-debenzoyltaxol N-benzoyltransferase (DBTNBT, K27850)
